Text mining of the figure suggests these Homo sapiens genes: CRP, MT-CO2, TG, LOX, ICAM1, PCSK9, ABCA1, MMP9

Caption: Anti-inflammatory effects of HTyr and atherosclerosis: proposed mechanisms. The diagram illustrates the proposed mechanisms by which HTyr exerts anti-inflammatory effects that contribute to the attenuation of atherosclerosis lesions. HTyr plays a role in enhancing endothelial function, reducing inflammation and oxidative stress, promoting reverse cholesterol transport, and decreasing monocyte adhesion to the vascular endothelium. Key pathways involved include the modulation of inflammatory markers (e.g., CRP, TNF-α, IL-6), oxidative stress markers (e.g., malondialdehyde, ox-LDL), and adhesion molecules (e.g., ICAM-1, VCAM-1). ABCA1: ATP binding cassette subfamily a member 1, CFR: coronary flow reserve, COX-2: cyclooxygenase-2, CRP: C-reactive protein, FMD: flow-mediated dilation, HDL: high-density lipoprotein, ICAM-1: intercellular adhesion molecule 1, IL-1β: interleukin-1 beta, IL-1α: interleukin-1 alpha, IL-6: interleukin-6, iNOS: inducible nitric oxide synthase, LOX: lipoxygenase, LXRα: liver X receptor alpha, MDA: malondialdehyde, MMP-9: matrix metallopeptidase 9, NF-κB: nuclear factor kappa B, ox-LDL: oxidized low-density lipoprotein, PBR: perfused boundary region, PCSK9: proprotein convertase subtilisin/kexin type 9, PPARγ: peroxisome proliferator-activated receptor gamma, PWV: pulse wave velocity, RCT: reverse cholesterol transport, ROS: reactive oxygen species, TG: triglyceride, TNF-α: tumor necrosis factor-alpha, VCAM-1: vascular cell adhesion molecule 1. Note: Arrows indicate direction of change (↓ decrease; ↑ increase)
Paper: Polyphenol-Microbiota Interactions in Atherosclerosis: The Role of Hydroxytyrosol and Tyrosol in Modulating Inflammation and Oxidative Stress. Mojgan Morvaridzadeh, et al. Nutrients. 2025 Dec;17(23). PMC12694252, F4
Pathway figure: Anti-inflammatory effects of HTyr and atherosclerosis: proposed mechanisms
